pathway: Glyoxylate and dicarboxylate metabolism

ModelSEED model template for Gram-negative bacteria, version 7. Each reaction is followed by the functional roles that bring it into a model.

2 H2O + O2 => 2 H2O2 (rxn00006; conditional)
  requires: Catalase (EC 1.11.1.6) OR Catalase KatE-intracellular protease (EC 1.11.1.6) OR Catalase KatE (EC 1.11.1.6) OR Catalase-peroxidase KatG (EC 1.11.1.21)
Tartrate => H2O + Oxaloacetate (rxn00245; conditional)
  requires: L(+)-tartrate dehydratase alpha subunit (EC 4.2.1.32) AND L(+)-tartrate dehydratase beta subunit (EC 4.2.1.32)
NAD + L-Malate <=> NADH + Oxaloacetate + H+ (rxn00248; conditional)
  requires: Malate dehydrogenase (EC 1.1.1.37), chloroplast precursor OR Malate dehydrogenase (EC 1.1.1.37), mitochondrial precursor OR Putative malate dehydrogenase (EC 1.1.1.37), similar to archaeal MJ1425 OR Malate dehydrogenase (EC 1.1.1.37)
H2O + Acetyl-CoA + Oxaloacetate => CoA + H+ + Citrate (rxn00256; conditional)
  requires: Citrate synthase, mitochondrial precursor (EC 2.3.3.1) OR Citrate synthase (si) (EC 2.3.3.1)
2 Acetyl-CoA <=> CoA + Acetoacetyl-CoA (rxn00178; conditional)
  requires: 3-ketoacyl-CoA thiolase [isoleucine degradation] (EC 2.3.1.16) OR 3-ketoacyl-CoA thiolase (EC 2.3.1.16) OR Acetyl-CoA acetyltransferase (EC 2.3.1.9) OR thiolase family protein OR Probable acetyl-CoA acetyltransferase FadA5 (EC 2.3.1.9) OR putative thiolase OR 3-ketoacyl-CoA thiolase OR acetyl-CoA acetyltransferase OR putative acyltransferase OR possible acetyl-CoA acetyltransferase
NADP + (R)-3-Hydroxybutanoyl-CoA <=> NADPH + H+ + Acetoacetyl-CoA (rxn01453; conditional)
  requires: Acetoacetyl-CoA reductase (EC 1.1.1.36) OR Acetoacetyl-CoA reductase (EC 1.1.1.36) of ethylmalonyl-CoA pathway
4-Hydroxy-2-oxoglutarate <=> Pyruvate + Glyoxalate (rxn00328; conditional)
  requires: 2-dehydro-3-deoxyphosphogluconate aldolase (EC 4.1.2.14) AND 4-Hydroxy-2-oxoglutarate aldolase (EC 4.1.3.16)
2 Glyoxalate + H+ => CO2 + Tartronate semialdehyde (rxn00010; conditional)
  requires: Glyoxylate carboligase (EC 4.1.1.47)
Hydroxypyruvate <=> Tartronate semialdehyde (rxn01015; conditional)
  requires: Hydroxypyruvate isomerase (EC 5.3.1.22)
NAD + Glycerate <=> NADH + H+ + Tartronate semialdehyde (rxn01280; conditional)
  requires: 2-hydroxy-3-oxopropionate reductase (EC 1.1.1.60)
NADP + Glycerate <=> NADPH + H+ + Tartronate semialdehyde (rxn01281; conditional)
  requires: 2-hydroxy-3-oxopropionate reductase (EC 1.1.1.60)
H2O + Acetyl-CoA + Glyoxalate => CoA + H+ + L-Malate (rxn00330; conditional)
  requires: Malate synthase (EC 2.3.3.9) OR Malate synthase G (EC 2.3.3.9)
NADPH + Glyoxalate + H+ => NADP + Glycolate (rxn00324; conditional)
  requires: Hydroxypyruvate reductase (EC 1.1.1.81) OR Glyoxylate reductase (EC 1.1.1.79) OR glyoxylate reductase (NADP+) (EC 1.1.1.79)
O2 + Glycolate => H2O2 + Glyoxalate (rxn00333; conditional)
  requires: Glycolate oxidase (EC 1.1.3.15) OR (Glycolate dehydrogenase (EC 1.1.99.14), subunit GlcD AND Predicted glycolate dehydrogenase, 2-subunit type (EC 1.1.99.14), iron-sulfur subunit GlcF)
H2O + O2 + Glyoxalate => H2O2 + H+ + Oxalate (rxn00325; conditional)
O2 + 2 H+ + Oxalate => 2 CO2 + H2O2 (rxn00204; conditional)
CO2 + 2-Hydroxy-3-oxoadipate <=> 2-Oxoglutarate + Glyoxalate + H+ (rxn00332; conditional)
NADP + CoA + Glyoxalate <=> NADPH + Oxalyl-CoA (rxn00326; conditional)
H+ + Oxalyl-CoA => CO2 + Formyl-CoA (rxn01395; conditional)
  requires: Oxalyl-CoA decarboxylase (EC 4.1.1.8)
H2O + Formyl-CoA => CoA + Formate + 2 H+ (rxn00372; conditional)
3-Oxalomalate <=> Oxaloacetate + Glyoxalate (rxn00334; conditional)
NADH + Glyoxalate + H+ => NAD + Glycolate (rxn00512; conditional)
  requires: Glyoxylate/hydroxypyruvate reductase A (EC 1.1.1.79) (EC 1.1.1.81) OR Glyoxylate reductase (EC 1.1.1.26)
Isocitrate => Succinate + Glyoxalate (rxn00336; conditional)
  requires: Isocitrate lyase (EC 4.1.3.1) OR Isocitrate lyase (EC 4.1.3.1), group III, Mycobacterial type ICL2
Glyoxalate + H+ + Propionyl-CoA <=> L-erythro-3-Methylmalyl-CoA (rxn00682; conditional)
  requires: Malyl-CoA lyase (EC 4.1.3.24) OR L-malyl-CoA/beta-methylmalyl-CoA lyase (EC 4.1.3.24) OR Beta-methylmalyl-CoA lyase (EC 4.1.3.-)
L-erythro-3-Methylmalyl-CoA <=> H2O + Mesaconyl-CoA (rxn03440; conditional)
ATP + Formate + H+ => ADP + Formyl phosphate (rxn00370; conditional)
NAD + Formate => NADH + CO2 (rxn00371; conditional)
  requires: Putative formate dehydrogenase oxidoreductase protein AND Formate dehydrogenase N gamma subunit (EC 1.2.1.2) AND Formate dehydrogenase related protein AND Formate dehydrogenase chain D (EC 1.2.1.2) AND Formate dehydrogenase O beta subunit (EC 1.2.1.2) AND Formate dehydrogenase O alpha subunit (EC 1.2.1.2) AND Anaerobic dehydrogenases, typically selenocysteine-containing AND Formate dehydrogenase N alpha subunit (EC 1.2.1.2) AND NAD-dependent formate dehydrogenase (EC 1.2.1.2) AND NAD-dependent formate dehydrogenase beta subunit AND Formate dehydrogenase N beta subunit (EC 1.2.1.2) AND Formate dehydrogenase O gamma subunit (EC 1.2.1.2) AND NAD-dependent formate dehydrogenase delta subunit AND NAD-dependent formate dehydrogenase alpha subunit AND NAD-dependent formate dehydrogenase gamma subunit
H2O + Formamide <=> NH3 + Formate (rxn00374; conditional)
  requires: Formamidase amiF (EC 3.5.1.49) OR Formamidase (EC 3.5.1.49)
H2O + N-Formyl-L-glutamate <=> L-Glutamate + Formate (rxn00375; conditional)
  requires: N-formylglutamate deformylase (EC 3.5.1.68) OR N-formylglutamate deformylase (EC 3.5.1.68) [alternative form]
ATP + NH3 + L-Glutamate => ADP + Phosphate + L-Glutamine + H+ (rxn00187; conditional)
  requires: Putative glutamine synthetase, Rickettsiales type (EC 6.3.1.2) OR Glutamine synthetase (EC 6.3.1.2) OR Glutamine synthetase, clostridia type (EC 6.3.1.2) OR Glutamine synthetase type III, GlnN (EC 6.3.1.2) OR Glutamine synthetase type I (EC 6.3.1.2) OR Glutamine synthetase type II, eukaryotic (EC 6.3.1.2) OR glutamine synthetase family protein OR Glutamine synthetase type III (EC 6.3.1.2)
H2O + N-Formyl-L-aspartate <=> L-Aspartate + Formate (rxn00376; conditional)
H2O + N-Formyl-L-methionine <=> Formate + L-Methionine (rxn00455; conditional)
Succinyl-CoA => L-methylmalonyl-CoA (rxn00602; conditional)
  requires: Methylmalonyl-CoA mutase (EC 5.4.99.2) AND Methylmalonyl-CoA mutase small subunit, MutA (EC 5.4.99.2) AND Methylmalonyl-CoA mutase large subunit, MutB (EC 5.4.99.2)
H+ + Succinyl-CoA + Oxalate <=> Succinate + Oxalyl-CoA (rxn01136; conditional)
ATP + CoA + Oxalate => PPi + AMP + Oxalyl-CoA (rxn01135; conditional)
H2O + 10-Formyltetrahydrofolate => Formate + H+ + Tetrahydrofolate (rxn00691; conditional)
  requires: Formyltetrahydrofolate deformylase (EC 3.5.1.10)
NAD + Glycine + Tetrahydrofolate => NADH + CO2 + NH3 + 5-10-Methylenetetrahydrofolate (rxn00908; conditional)
CoA + H+ + 3-Ethylmalate <=> H2O + Glyoxalate + Butyryl-CoA (rxn00876; conditional)
CoA + 2 H+ + 3-Propylmalate <=> H2O + Glyoxalate + Pentanoyl-CoA (rxn02178; conditional)
Malyl-CoA <=> Acetyl-CoA + Glyoxalate (rxn00331; conditional)
  requires: Malyl-CoA lyase (EC 4.1.3.24)
ATP + CoA + L-Malate => ADP + Phosphate + Malyl-CoA (rxn00934; conditional)
Citrate <=> H2O + cis-Aconitate (rxn00974; conditional)
  requires: Aconitate hydratase 2 (EC 4.2.1.3) OR Aconitate hydratase large subunit (EC 4.2.1.3) OR Aconitate hydratase small subunit (EC 4.2.1.3) OR Aconitate hydratase (EC 4.2.1.3) OR Aconitase family protein YbhJ
Isocitrate <=> H2O + cis-Aconitate (rxn01388; conditional)
  requires: Aconitate hydratase 2 (EC 4.2.1.3) OR Aconitate hydratase (EC 4.2.1.3) OR (Aconitate hydratase large subunit (EC 4.2.1.3) AND Aconitate hydratase small subunit (EC 4.2.1.3)) OR Aconitase family protein YbhJ
NAD + 1,2-Ethanediol <=> NADH + H+ + Glycolaldehyde (rxn01305; conditional)
H2O + NAD + Glycolaldehyde => NADH + 2 H+ + Glycolate (rxn00979; conditional)
  requires: Glycolaldehyde dehydrogenase (EC 1.2.1.21)
ATP + Propionyl-CoA + H2CO3 => ADP + Phosphate + H+ + D-methylmalonyl-CoA (rxn01355; conditional)
  requires: Propionyl-CoA carboxylase biotin-containing subunit (EC 6.4.1.3) AND Propionyl-CoA carboxylase carboxyl transferase subunit (EC 6.4.1.3) AND Propionyl-CoA carboxylase beta chain (EC 6.4.1.3) AND Propionyl-CoA carboxylase alpha chain (EC 6.4.1.3)
L-methylmalonyl-CoA <=> D-methylmalonyl-CoA (rxn01996; conditional)
  requires: Methylmalonyl-CoA epimerase (EC 5.1.99.1)
H2O + N-Formylkynurenine <=> Formate + H+ + L-Kynurenine (rxn01437; conditional)
  requires: Kynurenine formamidase, bacterial (EC 3.5.1.9) OR Kynurenine formamidase (EC 3.5.1.9)
H2O + DMF <=> Formate + (CH3)2NH (rxn01817; conditional)
Tartrate <=> meso-Tartrate (rxn01848; conditional)
  requires: tartrate epimerase (EC 5.1.2.5)
NAD + meso-Tartrate <=> NADH + H+ + Dihydroxyfumarate (rxn01846; conditional)
CO2 + Hydroxypyruvate <=> H+ + Dihydroxyfumarate (rxn01012; gapfilling)
H+ + Hydroxypyruvate => CO2 + Glycolaldehyde (rxn01014; conditional)
H2O + trans-2,3-Epoxysuccinate <=> meso-Tartrate (rxn01849; conditional)
NAD + meso-Tartrate <=> NADH + H+ + Oxaloglycolate (rxn01847; conditional)
  requires: Tartrate decarboxylase (EC 4.1.1.73) AND D-malic enzyme (EC 1.1.1.83)
NAD + CO2 + Glycerate <=> NADH + 2 H+ + Oxaloglycolate (rxn01283; conditional)
(R)-3-Hydroxybutanoyl-CoA <=> H2O + Crotonyl-CoA (rxn02168; conditional)
  requires: 3-hydroxybutyryl-CoA dehydratase (EC 4.2.1.55)
O2 + D-Ribulose 1,5-bisphosphate => 2 H+ + 3-Phosphoglycerate + 2-Phosphoglycolate (rxn02251; conditional)
H2O + 2-Phosphoglycolate => Phosphate + Glycolate (rxn00980; conditional)
  requires: Phosphoglycolate phosphatase (EC 3.1.3.18) OR Similar to phosphoglycolate phosphatase, clustered with ubiquinone biosynthesis SAM-dependent O-methyltransferase OR Similar to phosphoglycolate phosphatase, clustered with ribosomal large subunit pseudouridine synthase C OR Phosphoglycolate phosphatase, archaeal type (EC 3.1.3.18)
NAD + Tartrate <=> NADH + H+ + Oxaloglycolate (rxn04143; conditional)
  requires: Tartrate decarboxylase (EC 4.1.1.73) AND D-malic enzyme (EC 1.1.1.83)
NADP + CO2 + Glycerate <=> NADPH + 2 H+ + Oxaloglycolate (rxn01284; conditional)
H+ + Oxalate => CO2 + Formate (rxn00373; conditional)
H+ + Dihydroxyfumarate => CO2 + Tartronate semialdehyde (rxn02242; conditional)
Dihydroxyfumarate <=> Oxaloglycolate (rxn02243; gapfilling)
2 L-Glutamate + 2 Oxidizedferredoxin <=> 2-Oxoglutarate + L-Glutamine + 2 H+ + 2 Reducedferredoxin (rxn12822; conditional)
  requires: Ferredoxin-dependent glutamate synthase (EC 1.4.7.1)